Organism: Homo sapiens

Regulation collected from pathway and interaction resources:
- Signalling regulators without a cited paper, each activates [this gene product]: PRKCA, TNNI3K [Wang]
- AR (Androgen receptor) regulates transcription of [this gene product] [HTRIdb; PMID 20610535]

Intercellular roles and location: ecm, intracellular

Target: CCDC40
Identifier: Q4G0X9
Protein name: Coiled-coil domain-containing protein 40